Pathway figure: Steroid hormone structures and synthesis pathways
Paper: Development of a Multi-class Steroid Hormone Screening Method using Liquid Chromatography/Tandem Mass Spectrometry (LC-MS/MS). Ashley S. P. Boggs, et al. Anal Bioanal Chem. ;408(15):4179-4190. PMC4906791, F1

Caption: Steroid hormone structures and synthesis pathways. Arrows represent enzymatic reactions between precursor and product steroids. Superscript letters represent hormone classification. P = progestogen, C = corticosteroid, A = androgen, E = estrogen. Equilin has an alternate synthesis pathway and is therefore displayed structurally, but not included in this synthesis pathway. Chemical structures are from PubChem.
